Alternate Carbon, Ascorbate and Aldarate Metabolism in Streptomyces coelicolor A3(2)
Subsystem of Sco-GEM, a genome-scale metabolic model of Streptomyces coelicolor A3(2). It holds 1 reaction and 1 gene.
The model file names no subsystems; reactions are grouped by the subsystem or pathway that their identifiers have in BiGG, VMH, KEGG or MetaCyc, so a group may be only a fragment of its pathway.

- beta-D-galacturonate + NAD+ → D-galactaro-1,5-lactone + H+ + NADH in the cytoplasm. D-galacturonate dehydrogenase (EC 1.1.1.203), encoded by G_SCO1896. Rhea 22404; KEGG R01981; MetaNetX MNXR124094, MNXR107259.